A KEGG module

Reaction steps
(1) 2-Oxoglutarate + Acetyl-CoA => (R)-2-Hydroxybutane-1,2,4-tricarboxylate. Acetyl-CoA + H2O + 2-Oxoglutarate <=> (R)-2-Hydroxybutane-1,2,4-tricarboxylate + CoA (R00271, EC 2.3.3.14); catalysed by homocitrate synthase (LYS21, LYS20, K01655). Genes: budding yeast LYS21, LYS20.
(2) (R)-2-Hydroxybutane-1,2,4-tricarboxylate => (Z)-But-1-ene-1,2,4-tricarboxylate. (R)-2-Hydroxybutane-1,2,4-tricarboxylate <=> (Z)-But-1-ene-1,2,4-tricarboxylate + H2O (R03444, EC 4.2.1.114, 4.2.1.-); catalysed by methanogen homoaconitase large subunit (aksD, K16792), methanogen homoaconitase small subunit (aksE, K16793), homoaconitase (ACO2, K17450). Genes: budding yeast ACO2.
(3) (Z)-But-1-ene-1,2,4-tricarboxylate => Homoisocitrate. Homoisocitrate <=> (Z)-But-1-ene-1,2,4-tricarboxylate + H2O (R04371, EC 4.2.1.114, 4.2.1.36); catalysed by homoaconitate hydratase (LYS4, K01705), methanogen homoaconitase large subunit (aksD, K16792), methanogen homoaconitase small subunit (aksE, K16793). Genes: budding yeast LYS4.
Alternative to steps 2-3: (R)-2-Hydroxybutane-1,2,4-tricarboxylate => Homoisocitrate. (R)-2-Hydroxybutane-1,2,4-tricarboxylate <=> Homoisocitrate (R09720, EC 4.2.1.114); catalysed by methanogen homoaconitase large subunit (aksD, K16792), methanogen homoaconitase small subunit (aksE, K16793).
(4) Homoisocitrate => 2-Oxoadipate. Homoisocitrate + NAD+ <=> 2-Oxoadipate + CO2 + NADH + H+ (R01934, EC 1.1.1.286, 1.1.1.87); catalysed by homoisocitrate dehydrogenase (LYS12, K05824). Genes: budding yeast LYS12.

Required orthologs, block by block
(1) homocitrate synthase (LYS21, LYS20, K01655)
(2) homoaconitase (ACO2, K17450), then [homoaconitate hydratase (LYS4, K01705) or [complex of methanogen homoaconitase large subunit (aksD, K16792) + methanogen homoaconitase small subunit (aksE, K16793)]]
(3) homoisocitrate dehydrogenase (LYS12, K05824)

Logical definition
K01655 (K17450 K01705,K16792+K16793) K05824

Organisms with the complete set
226 genomes: Fungi 183, Bacteria 43
Including Saccharomyces cerevisiae (budding yeast)

The module described above: Lysine biosynthesis, 2-oxoglutarate => 2-oxoadipate
KEGG module M00433
Class: Pathway modules > Amino acid metabolism > Lysine metabolism

Pathways
Lysine biosynthesis (map00300)
Metabolic pathways (map01100)
2-Oxocarboxylic acid metabolism (map01210)
Biosynthesis of amino acids (map01230)

Reaction modules
RM001  2-Oxocarboxylic acid chain extension by tricarboxylic acid pathway
